A compound

[Properties]
- Formula: C12H19N4O5R3

[Reactions]
- ATP + Prokaryotic ubiquitin-like protein + Protein lysine <=> ADP + Orthophosphate + this compound (R11207, EC 6.3.1.19)
- this compound + H2O <=> Prokaryotic ubiquitin-like protein + Protein lysine (R11208, EC 3.5.1.119)

The compound described above: Pupylated protein
KEGG compound C21178
Also called: N6-([Prokaryotic ubiquitin-like protein]-gamma-L-glutamyl)-[protein]-L-lysine

[Comment]
- Generic compound in reaction hierarchy

[Cross-references]
- PubChem: 315431301
